Automatic matches of the figure's words to Homo sapiens gene names (unchecked): TNF, XIAP, RIPK3, RIPK1, FADD, GZMB, GZMA, CAPN2, CAPN1, BAX, BID, GSDMD, GSDMC, GSDME, GSDMB

Caption: The caspase-3/8/9- and granzyme-mediated pathways. Activation of TNF receptors is able to counteract the IAP proteins cIAP1, cIAP2 and XIAP, resulting in the formation of compounds containing procaspase-8, FADD, and RIPK1, leading to the activation of caspase-3 and GSDME. During Yersinia infection, the effector protein YopJ inhibits TAK1 and promotes caspase-8 assembly and GSDMD cleavage. The metabolite α-KG is able to cause oxidation of the death receptor DR6 located at the plasma membrane, triggering its endocytosis, activation of caspase-8 and activation of GSDMC. In addition, caspase-8 has been reported to cleave Bid into tBid and translocate it to the mitochondria, activating the Bax/Bak pore to release cytochrome c. Cisplatin, through the activation of CAPN1 and CAPN2, also triggers the release of Bax/Bak release of cytochrome c, which in turn activates caspase-9 and caspase-3. GzmA and GzmB are secreted by killer cells and directly cleave and activate GSDMB and GSDME, respectively. CAR-T cells initiate pyroptosis by activating caspase-3 through the release of GzmB and the cleavage of GSDME
Paper: The role of pyroptosis in cancer: key components and therapeutic potential. Zixi Liu, et al. Cell Commun Signal. 2024;22(NA). PMC11566483, F4
Pathway figure: Caspase-3/8/9- and granzyme-mediated pathways
